Organism: Saccharomyces cerevisiae S288C
Location: Mitochondrion membrane
General function: Involved in hydrogen ion transmembrane transporter acti
Specific function: Mitochondrial membrane ATP synthase (F(1)F(0) ATP synthase or Complex V) produces ATP from ADP in the presence of a proton gradient across the membrane which is generated by electron transport complexes of the respiratory chain. F-type ATPases consist of two structural domains, F(1) - containing the extramembraneous catalytic core, and F(0) - containing the membrane proton channel, linked together by a central stalk and a peripheral stalk. During catalysis, ATP synthesis in the catalytic domain of F(1) is coupled via a rotary mechanism of the central stalk subunits to proton translocation. Part of the complex F(0) domain. Minor subunit located with subunit a in the membrane

Gene Ontology:
Component: mitochondrial membrane part; cell part; membrane part; mitochondrial proton-transporting ATP synthase complex, coupling factor F(o)
Function: inorganic cation transmembrane transporter activity; monovalent inorganic cation transmembrane transporter activity; hydrogen ion transmembrane transporter activity; transporter activity; transmembrane transporter activity; substrate-specific transmembrane transporter activity; ion transmembrane transporter activity; cation transmembrane transporter activity
Process: nitrogen compound metabolic process; cellular nitrogen compound metabolic process; nucleobase, nucleoside, nucleotide and nucleic acid metabolic process; nucleobase, nucleoside and nucleotide metabolic process; nucleoside phosphate metabolic process; nucleotide metabolic process; metabolic process; purine nucleotide metabolic process; purine nucleotide biosynthetic process; purine nucleoside triphosphate biosynthetic process; purine ribonucleoside triphosphate biosynthetic process; ATP biosynthetic process; ATP synthesis coupled proton transport

References:
PMID 9169875, PMID 17322287, PMID 9857174, PMID 17761666

Protein: ATP synthase subunit g, mitochondrial (ATP20, YPR020W, UniProt Q12233); also called ATPase subunit g